# Parathyroid hormone synthesis, secretion and action
KEGG reference pathway map04928
Class: Organismal Systems > Endocrine system

Parathyroid hormone (PTH) is a key regulator of calcium and phosphorus homeostasis. The principal regulators of PTH secretion are extracellular ionized calcium (Ca2+) and 1,25-dihydroxyvitamin D (1,25(OH)2D3). Under conditions of dietary Ca restriction, a decrement in serum Ca concentration induces release of PTH from the parathyroid gland. PTH acts on bone and kidney to stimulate bone turnover, increase the circulating levels of 1,25(OH)2D3 and calcium and inhibit the reabsorption of phosphate from the glomerular filtrate. This hormone exerts its actions via binding to the PTH/PTH-related peptide receptor (PTH1R). PTH1R primarily activates two sub-types of heterotrimeric Gproteins: Gs and Gq , which in turn regulate the activity of adenylyl cyclases and phospholipase C (PLC) that control the flow of cAMP/PKA and IP/PKC signaling cascades, respectively.

Interactions and regulation:
- Key: -> activation, -| inhibition, => induced expression, =| repressed expression, --- binding, -+- dissociation, ..> indirect effect, -/- lost interaction, ... state change.
- Calcium cation -> CASR
- CASR -> GNAI; GNAQ/GNA11
- GNAI -| ADCY1 group (ADCY1, ADCY2, ADCY3, ADCY4, ADCY5, ADCY6, ADCY7, ADCY8, ADCY9)
- ADCY1 group -> 3',5'-Cyclic AMP
- GNAQ/GNA11 -> PLCB
- PLCB -> D-myo-Inositol 1,4,5-trisphosphate
- D-myo-Inositol 1,4,5-trisphosphate -> ITPR1/ITPR2/ITPR3
- GCM => PTH
- MAFB => PTH
- GATA3 => PTH
- SP1 => PTH
- FGF23 -> FGFR1
- FGFR1 --- KL
- Calcitriol -> VDR
- VDR =| PTH
- ERK -> EGR1
- EGR1 =| PTH
- the complex of FGFR1 + KL -> ERK (indirect effect)
- ERK -> SGK1 (phosphorylation)
- ERK -| CYP27B1 (indirect effect)
- ERK -> CYP24A1 (indirect effect)
- SGK1 -> WNK; SLC9A3R1 (phosphorylation)
- WNK -> TRPV5; OXSR1 (phosphorylation)
- OXSR1 -> SLC12A3 (phosphorylation)
- Calcium cation -> PRKCA/PRKCB/PRKCG
- PRKCA/PRKCB/PRKCG -> TRPV5; SLC9A3R1 (phosphorylation)
- SLC34A --- SLC9A3R1
- PTH -> PTH1R
- PTH1R -> ARRB; GNAQ/GNA11; GNAS; GNA12/GNA13; GNAI
- PLCB -> Diacylglycerol
- Diacylglycerol -> PRKCA/PRKCB/PRKCG
- GNA12/GNA13 -> ARHGEF1/ARHGEF11/ARHGEF13
- ARHGEF1/ARHGEF11/ARHGEF13 -> RHOA
- RHOA -> PLD1_2
- GNAS -> ADCY1 group
- 3',5'-Cyclic AMP -> PKA
- PKA -> CYP27B1 (indirect effect)
- PKA -| CYP24A1; MEF2A/MEF2C/MEF2D (indirect effect)
- PKA -> TRPV5; SLC9A3R1; EGD2; CREB1 group (CREB1, ATF2, CREB3, ATF4, CREB5, ATF6B); RUNX2 (phosphorylation)
- PKA => NR4A2 (indirect effect)
- NR4A2 => FGF23
- MEF2A/MEF2C/MEF2D => SOST
- RUNX2 => MMP13
- CREB1 group => TNFSF11; BCL2; CDKN1A; FOS
- ARRB -> ARAF/BRAF/RAF1
- ARAF/BRAF/RAF1 -> MAP2K1 (phosphorylation)
- MAP2K1 -> ERK (phosphorylation)
- GNAI -> MMP14 group (MMP14, MMP15, MMP16, MMP17, MMP24, MMP25)
- MMP14 group -> HBEGF
- HBEGF -> EGFR
- EGFR -> ERK (indirect effect)
- PTHLH -> PTH1R
- the complex of EGD2 + JUND => BGLAP; LRP5_6
- FOS --- RUNX2

Orthologs on the map:
- phospholipase D1/2 (PLD1_2, K01115) [EC 3.1.4.4]: human PLD1, PLD2; budding yeast SPO14
- apoptosis regulator Bcl-2 (BCL2, K02161): human BCL2
- classical protein kinase C alpha type (PRKCA, K02677) [EC 2.7.11.13]: human PRKCA, PRKCB, PRKCG; budding yeast PKC1
- low density lipoprotein receptor-related protein 5/6 (LRP5_6, K03068): human LRP6, LRP5
- nascent polypeptide-associated complex subunit alpha (EGD2, NACA, K03626): human NACA2, NACA; budding yeast EGD2
- protein kinase A (PKA, K04345) [EC 2.7.11.11]: human PRKACA, PRKACB, PRKACG, PRKX; budding yeast TPK1, TPK3, TPK2
- guanine nucleotide-binding protein subunit alpha-12 (GNA12, K04346): human GNA12
- epidermal growth factor receptor (EGFR, ERBB1, K04361) [EC 2.7.10.1]: human EGFR
- fibroblast growth factor receptor 1 (FGFR1, CD331, K04362) [EC 2.7.10.1]: human FGFR1
- B-Raf proto-oncogene serine/threonine-protein kinase (BRAF, K04365) [EC 2.7.11.1]: human BRAF
- RAF proto-oncogene serine/threonine-protein kinase (RAF1, K04366) [EC 2.7.11.1]: human RAF1
- mitogen-activated protein kinase kinase 1 (MAP2K1, MEK1, K04368) [EC 2.7.12.2]: human MAP2K1
- mitogen-activated protein kinase 1/3 (ERK, MAPK1_3, K04371) [EC 2.7.11.24]: human MAPK1, MAPK3; budding yeast FUS3, KSS1
- cyclic AMP-dependent transcription factor ATF-4 (ATF4, CREB2, K04374): human ATF4
- proto-oncogene protein c-fos (FOS, K04379): human FOS
- beta-arrestin (ARRB, K04439): human ARRB1, ARRB2
- transcription factor jun-D (JUND, K04449): human JUND
- cyclic AMP-dependent transcription factor ATF-2 (ATF2, CREBP1, K04450): human ATF2
- MADS-box transcription enhancer factor 2C (MEF2C, K04454): human MEF2C
- Ras homolog gene family, member A (RHOA, K04513): human RHOA; budding yeast RHO1
- parathyroid hormone receptor 1 (PTH1R, PTHR1, K04585): human PTH1R
- calcium-sensing receptor (CASR, K04612): human CASR
- guanine nucleotide-binding protein G(i) subunit alpha (GNAI, K04630): human GNAI1, GNAI2, GNAI3; budding yeast GPA2
- guanine nucleotide-binding protein G(s) subunit alpha (GNAS, K04632): human GNAS
- guanine nucleotide-binding protein G(q) subunit alpha (GNAQ, K04634): human GNAQ
- guanine nucleotide-binding protein subunit alpha-11 (GNA11, K04635): human GNA11
- guanine nucleotide-binding protein subunit alpha-13 (GNA13, K04639): human GNA13
- transcription factor Sp1 (SP1, K04684): human SP1
- inositol 1,4,5-triphosphate receptor type 1 (ITPR1, K04958): human ITPR1
- inositol 1,4,5-triphosphate receptor type 2 (ITPR2, K04959): human ITPR2
- inositol 1,4,5-triphosphate receptor type 3 (ITPR3, K04960): human ITPR3
- transient receptor potential cation channel subfamily V member 5 (TRPV5, K04974): human TRPV5
- parathyroid hormone (PTH, K05261): human PTH
- tumor necrosis factor ligand superfamily member 11 (TNFSF11, RANKL, K05473): human TNFSF11
- phosphatidylinositol phospholipase C, beta (PLCB, K05858) [EC 3.1.4.11]: human PLCB1, PLCB2, PLCB3, PLCB4
- cyclic AMP-responsive element-binding protein 1 (CREB1, K05870): human CREB1
- cyclin-dependent kinase inhibitor 1A (CDKN1A, P21, K06625): human CDKN1A
- vitamin D3 24-hydroxylase (CYP24A1, K07436) [EC 1.14.15.16]: human CYP24A1
- calcidiol 1-monooxygenase (25-hydroxyvitamin D3 1alpha-hydroxylase) (CYP27B1, K07438) [EC 1.14.15.18]: human CYP27B1
- matrix metalloproteinase-14 (membrane-inserted) (MMP14, K07763) [EC 3.4.24.80]: human MMP14
- matrix metalloproteinase-13 (collagenase 3) (MMP13, K07994) [EC 3.4.24.-]: human MMP13
- matrix metalloproteinase-15 (membrane-inserted) (MMP15, K07995) [EC 3.4.24.-]: human MMP15
- matrix metalloproteinase-16 (membrane-inserted) (MMP16, K07996) [EC 3.4.24.-]: human MMP16
- matrix metalloproteinase-17 (membrane-inserted) (MMP17, K07997) [EC 3.4.24.-]: human MMP17
- matrix metalloproteinase-24 (membrane-inserted) (MMP24, K08002) [EC 3.4.24.-]: human MMP24
- matrix metalloproteinase-25 (membrane-inserted) (MMP25, K08003) [EC 3.4.24.-]: human MMP25
- adenylate cyclase 1 (ADCY1, K08041) [EC 4.6.1.1]: human ADCY1
- adenylate cyclase 2 (ADCY2, K08042) [EC 4.6.1.1]: human ADCY2
- adenylate cyclase 3 (ADCY3, K08043) [EC 4.6.1.1]: human ADCY3
- adenylate cyclase 4 (ADCY4, K08044) [EC 4.6.1.1]: human ADCY4
- adenylate cyclase 5 (ADCY5, K08045) [EC 4.6.1.1]: human ADCY5
- adenylate cyclase 6 (ADCY6, K08046) [EC 4.6.1.1]: human ADCY6
- adenylate cyclase 7 (ADCY7, K08047) [EC 4.6.1.1]: human ADCY7
- adenylate cyclase 8 (ADCY8, K08048) [EC 4.6.1.1]: human ADCY8
- adenylate cyclase 9 (ADCY9, K08049) [EC 4.6.1.1]: human ADCY9
- heparin-binding EGF-like growth factor (HBEGF, K08523): human HBEGF
- retinoid X receptor alpha (RXRA, NR2B1, K08524): human RXRA
- retinoid X receptor beta (RXRB, NR2B2, K08525): human RXRB
- retinoid X receptor gamma (RXRG, NR2B3, K08526): human RXRG
- vitamin D3 receptor (VDR, NR1I1, K08539): human VDR
- nuclear receptor subfamily 4 group A member 2 (NR4A2, NURR1, K08558): human NR4A2
- serine/threonine-protein kinase OSR1/STK39 (OXSR1, STK39, K08835) [EC 2.7.11.1]: human STK39, OXSR1
- A-Raf proto-oncogene serine/threonine-protein kinase (ARAF, ARAF1, K08845) [EC 2.7.11.1]: human ARAF
- WNK lysine deficient protein kinase (WNK, PRKWNK, K08867) [EC 2.7.11.1]: human WNK1, WNK4, WNK3, WNK2
- transcription factor MAFB (MAFB, K09036): human MAFB
- cyclic AMP-responsive element-binding protein 5 (CREB5, CREBPA, K09047): human CREB5
- cyclic AMP-responsive element-binding protein 3 (CREB3, K09048): human CREB3, CREB3L4, CREB3L2, CREB3L3, CREB3L1
- cyclic AMP-dependent transcription factor ATF-6 beta (ATF6B, CREBL1, K09049): human ATF6B
- early growth response protein 1 (EGR1, K09203): human EGR1
- MADS-box transcription enhancer factor 2A (MEF2A, K09260): human MEF2A
- MADS-box transcription enhancer factor 2D (MEF2D, K09262): human MEF2D
- runt-related transcription factor 2 (RUNX2, AML3, K09278): human RUNX2
- Rho guanine nucleotide exchange factor 1 (ARHGEF1, K12330): human ARHGEF1
- Rho guanine nucleotide exchange factor 11 (ARHGEF11, K12331): human ARHGEF11
- cAMP-specific phosphodiesterase 4 (PDE4, K13293) [EC 3.1.4.53]: human PDE4A, PDE4B, PDE4C, PDE4D
- serum/glucocorticoid-regulated kinase 1 (SGK1, K13302) [EC 2.7.11.1]: human SGK1
- sodium/hydrogen exchange regulatory cofactor NHE-RF1 (SLC9A3R1, NHERF1, K13365): human NHERF1
- solute carrier family 12 (sodium/chloride transporter), member 3 (SLC12A3, TSC, K14426): human SLC12A3
- solute carrier family 34 (sodium-dependent phosphate cotransporter) (SLC34A, NPT, K14683): human SLC34A2, SLC34A3, SLC34A1
- klotho (KL, K14756) [EC 3.2.1.31]: human KL
- A-kinase anchor protein 13 (ARHGEF13, K16529): human AKAP13
- sclerostin (SOST, K16834): human SOST
- GATA-binding protein 3 (GATA3, K17895): human GATA3
- classical protein kinase C beta type (PRKCB, K19662) [EC 2.7.11.13]: human PRKCB
- classical protein kinase C gamma type (PRKCG, K19663) [EC 2.7.11.13]: human PRKCG
- chorion-specific transcription factor GCM (GCM, K21598): human GCM1, GCM2
- fibroblast growth factor 23 (FGF23, K22428): human FGF23
- parathyroid hormone-related hormone (PTHLH, PTHRP, K22608): human PTHLH
- osteocalcin (BGLAP, K22609): human BGLAP

Compounds:
- Orthophosphate (C00009)
- AMP (C00020)
- Calcium cation (C00076)
- Diacylglycerol (C00165)
- 3',5'-Cyclic AMP (C00575)
- Cl- (C00698)
- D-myo-Inositol 1,4,5-trisphosphate (C01245)
- Sodium cation (C01330)
- Calcidiol (C01561)
- Calcitriol (C01673)
- Calcitetrol (C18231)

Network elements (human):
- PTH-PTH1R-PKA signaling pathway (N00288)
- CaSR-PTH signaling pathway (N00291)
- GCM2-mediated transcription (N00293)
- FGF23-NCC/NPT signaling pathway (N01823)
- SGK1-NHERF1+NPT signaling pathway (N01824)

Related pathways:
- ErbB signaling pathway (map04012)
- Calcium signaling pathway (map04020)
- cAMP signaling pathway (map04024)
- Wnt signaling pathway (map04310)
- Osteoclast differentiation (map04380)
- Endocrine and other factor-regulated calcium reabsorption (map04961)

References:
- Khundmiri SJ et al. PTH and Vitamin D. Compr Physiol 6:561-601 (2016) doi:10.1002/cphy.c140071
- Bastepe M et al. Heterotrimeric G proteins in the control of parathyroid hormone actions. J Mol Endocrinol 58:R203-R224 (2017) doi:10.1530/JME-16-0221
- Vilardaga JP et al. Molecular basis of parathyroid hormone receptor signaling and trafficking: a family B GPCR paradigm. Cell Mol Life Sci 68:1-13 (2011) doi:10.1007/s00018-010-0465-9
- Naveh-Many T and Silver J. Transcription factors that determine parathyroid development power PTH expression. Kidney Int 93:7-9 (2018) doi:10.1016/j.kint.2017.08.026
- Han SI et al. Gata3 cooperates with Gcm2 and MafB to activate parathyroid hormone gene expression by interacting with SP1. Mol Cell Endocrinol 411:113-20 (2015) doi:10.1016/j.mce.2015.04.018
- Ferre S et al. Sensing mechanisms involved in Ca2+ and Mg2+ homeostasis. Kidney Int 82:1157-66 (2012) doi:10.1038/ki.2012.179
- Komaba H and Fukagawa M. FGF23-parathyroid interaction: implications in chronic kidney disease. Kidney Int 77:292-8 (2010) doi:10.1038/ki.2009.466
- Bilezikian JP et al. Primary hyperparathyroidism. Nat Rev Dis Primers 2:16033 (2016) doi:10.1038/nrdp.2016.33
- de Groot T et al. Molecular mechanisms of calmodulin action on TRPV5 and modulation by parathyroid hormone. Mol Cell Biol 31:2845-53 (2011) doi:10.1128/MCB.01319-10
- Hernando N et al. Kidney kinase network regulates renal ion cotransport. J Clin Invest 117:3179-82 (2007) doi:10.1172/JCI33859
- Wang B et al. Ezrin-anchored protein kinase A coordinates phosphorylation-dependent disassembly of a NHERF1 ternary complex to regulate hormone-sensitive phosphate transport. J Biol Chem 287:24148-63 (2012) doi:10.1074/jbc.M112.369405
- Crenshaw TD et al. Triennial Growth Symposium: a novel pathway for vitamin D-mediated phosphate homeostasis: implications for skeleton growth and mineralization. J Anim Sci 89:1957-64 (2011) doi:10.2527/jas.2010-3411
- Zierold C et al. Parathyroid hormone regulates 25-hydroxyvitamin D(3)-24-hydroxylase mRNA by altering its stability. Proc Natl Acad Sci U S A 98:13572-6 (2001) doi:10.1073/pnas.241516798
- Kramer I et al. Does osteocytic SOST suppression mediate PTH bone anabolism? Trends Endocrinol Metab 21:237-44 (2010) doi:10.1016/j.tem.2009.12.002
- Leupin O et al. Control of the SOST bone enhancer by PTH using MEF2 transcription factors. J Bone Miner Res 22:1957-67 (2007) doi:10.1359/jbmr.070804
- Meir T et al. Parathyroid hormone activates the orphan nuclear receptor Nurr1 to induce FGF23 transcription. Kidney Int 86:1106-15 (2014) doi:10.1038/ki.2014.215
- Pellicelli M et al. Lrp6 is a target of the PTH-activated alphaNAC transcriptional coregulator. Biochim Biophys Acta 1861:61-71 (2018) doi:10.1016/j.bbagrm.2018.01.008
- Fu Q et al. Parathyroid hormone stimulates receptor activator of NFkappa B ligand and inhibits osteoprotegerin expression via protein kinase A activation of cAMP-response element-binding protein. J Biol Chem 277:48868-75 (2002) doi:10.1074/jbc.M208494200
- O'Brien CA. Control of RANKL gene expression. Bone 46:911-9 (2010) doi:10.1016/j.bone.2009.08.050
- Jilka RL. Molecular and cellular mechanisms of the anabolic effect of intermittent PTH. Bone 40:1434-46 (2007) doi:10.1016/j.bone.2007.03.017
- Pearman AT et al. Parathyroid hormone induces c-fos promoter activity in osteoblastic cells through phosphorylated cAMP response element (CRE)-binding protein binding to the major CRE. J Biol Chem 271:25715-21 (1996) PMID:8810350
- Boumah CE et al. Transcription in the osteoblast: regulatory mechanisms utilized by parathyroid hormone and transforming growth factor-beta. Prog Nucleic Acid Res Mol Biol 80:287-321 (2005) doi:10.1016/S0079-6603(05)80007-8
- Hess J et al. AP-1 and Cbfa/runt physically interact and regulate parathyroid hormone-dependent MMP13 expression in osteoblasts through a new osteoblast-specific element 2/AP-1  composite element. J Biol Chem 276:20029-38 (2001) doi:10.1074/jbc.M010601200
- Singh AT et al. G alpha12/G alpha13 subunits of heterotrimeric G proteins mediate parathyroid hormone activation of phospholipase D in UMR-106 osteoblastic cells. Endocrinology 146:2171-5 (2005) doi:10.1210/en.2004-1283
- Ahmed I et al. Transactivation of the epidermal growth factor receptor mediates parathyroid hormone and prostaglandin F2 alpha-stimulated mitogen-activated protein kinase activation in cultured transgenic murine osteoblasts. Mol Endocrinol 17:1607-21 (2003) doi:10.1210/me.2002-0040
- Sneddon WB et al. Extracellular signal-regulated kinase activation by parathyroid hormone in distal tubule cells. Am J Physiol Renal Physiol 292:F1028-34 (2007) doi:10.1152/ajprenal.00288.2006
- Agoro R et al. Osteocytic FGF23 and Its Kidney Function. Front Endocrinol (Lausanne) 11:592 (2020) doi:10.3389/fendo.2020.00592
- Erben RG and Andrukhova O. FGF23-Klotho signaling axis in the kidney. Bone 100:62-68 (2017) doi:10.1016/j.bone.2016.09.010
- Murillo-de-Ozores AR et al. WNK4 kinase: from structure to physiology. Am J Physiol Renal Physiol 320:F378-F403 (2021) doi:10.1152/ajprenal.00634.2020
- PubMed ids linked to this entry: 11274169, 11698670, 12364326, 12738761, 15705779, 16164977, 17107942, 17517365, 17696759, 17975663, 19716455, 20010546, 20074973, 20703892, 21097685, 21576356, 22622503, 22628548, 24940803, 25917456, 27065162, 27194212, 27622885, 28363951, 29291826, 29413898, 8810350, 32982979, 33491560
